Organism: Homo sapiens
Source: CORUM
Cell line: human LNCaP cells
Purification: mass spectrometry studies of complexes; western blot
Reference: PMID 26643866

Subunits (2):
- ACTG1 (actin gamma 1): Actin, cytoplasmic 2
- HDAC6 (histone deacetylase 6): Histone deacetylase 6

Complex: ACTG1-HDAC6 complex
Histone deacetylase 6 is a multifunctional lysine deacetylase that emerged as a central facilitator of response to stress and may play an important role in cancer cell proliferation. HDAC6-interacting proteins in LNCaP metastatic prostate cancer cells were found to be involved in several cellular processes, including autophagy like the autophagy mediator actin (cytoplasmic 2) (PMID: 26643866).
Functions: histone deacetylase activity; regulation of autophagy; histone deacetylase binding
Drugs: The histone deacetylase 6-inhibitor tubacin has been shown to slow the growth of metastatic prostate cancer cells and sensitize cancer cells to chemotherapeutic agents (PMID: 26643866).
